HOXA2: innate immunity interactions
Curated in InnateDB. Organism: Homo sapiens.

- HOXA2 interacts with EGR1 (physical association; HOXA2 dna). chromatin immunoprecipitation assay, prostate cancer cell line, PMID 19032775